CTP biosynthesis via de novo pathway in Aliivibrio fischeri (strain ATCC 700601 / ES114) (Vibrio fischeri)

Class: Pyrimidine metabolism

Sub-pathway: UDP from UMP (UMPK route)
Step 1 of 1: Uridylate kinase, gene pyrH (VF_1960), UniProt Q5E3E1, EC 2.7.4.22
  UMP + ATP = UDP + ADP [RHEA:24400]
  Regulation: Allosterically activated by GTP. Inhibited by UTP.
  Location: Cytoplasm
  Function: Catalyzes the reversible phosphorylation of UMP to UDP.
  Evidence for the pathway: by sequence model

Sub-pathway: CTP from UDP
Step 2 of 2: CTP synthase, gene pyrG (VF_2076), UniProt Q5E325, EC 6.3.4.2
  UTP + L-glutamine + ATP + H2O = CTP + L-glutamate + ADP + phosphate + 2 H(+) [RHEA:26426]
  L-glutamine + H2O = L-glutamate + NH4(+) [RHEA:15889]
  UTP + NH4(+) + ATP = CTP + ADP + phosphate + 2 H(+) [RHEA:16597]
  Regulation: Allosterically activated by GTP, when glutamine is the substrate; GTP has no effect on the reaction when ammonia is the substrate. The allosteric effector GTP functions by stabilizing the protein conformation that binds the tetrahedral intermediate(s) formed during glutamine hydrolysis. Inhibited by the product CTP, via allosteric rather than competitive inhibition.
  Evidence for the pathway: by sequence model
